SERTAD1 (SERTA domain containing 1)
Homo sapiens, OmniPath curated transcription factor targets

Targets, with the resources that list them (1):
- SET (SET nuclear proto-oncogene): TRRUST; PMID 20570897
